Nicardipine
Homo sapiens, Comparative Toxicogenomics Database, MeSH D009529

Nicardipine results in decreased activity of protein:
- CYP1A1, CYP1A2, CYP2A6, CYP2C8 (PMID 15863898)
- CYP2C19, CYP2C9, CYP2D6, CYP3A4 (PMID 10805063)
- ESR1, PPARG (PMID 25257666)
- ABCB11 (PMID 20829430)
- CDK2 (PMID 17217918)
- CYP2J2 (PMID 30965050)

Nicardipine results in increased activity of protein:
- AHR (PMID 20067464)
- NR1H4 (PMID 25257666)
- NR1I2 (PMID 25455453)
- REN (PMID 1867428)

Nicardipine results in increased expression of mRNA:
- CYP1A1, CYP1A2 (PMID 20067464)

Nicardipine results in decreased expression of protein:
- CCND1 (PMID 17217918)

Nicardipine results in increased expression of protein:
- CYP1A1 (PMID 20067464)

Interactions in context:
- Nicardipine inhibits the reaction [ABCB1 protein results in increased transport of Digoxin] (PMID 11895100)
- Nicardipine inhibits the reaction [ABCB11 protein results in increased transport of Taurocholic Acid] (PMID 24014644)
- Methylcholanthrene promotes the reaction [Nicardipine results in increased activity of AHR protein] (PMID 20067464)
- Nicardipine promotes the reaction [Methylcholanthrene results in increased activity of AHR protein] (PMID 20067464)
- Methylcholanthrene promotes the reaction [Nicardipine results in increased activity of and results in increased expression of CYP1A1 protein] (PMID 20067464)
- Methylcholanthrene promotes the reaction [Nicardipine results in increased expression of CYP1A1 mRNA] (PMID 20067464)
- Nicardipine promotes the reaction [Methylcholanthrene results in increased activity of and results in increased expression of CYP1A1 protein] (PMID 20067464)
- Nicardipine promotes the reaction [Methylcholanthrene results in increased expression of CYP1A1 mRNA] (PMID 20067464)
- Methylcholanthrene promotes the reaction [Nicardipine results in increased expression of CYP1A2 mRNA] (PMID 20067464)
- Nicardipine promotes the reaction [Methylcholanthrene results in increased expression of CYP1A2 mRNA] (PMID 20067464)
- Methylcholanthrene promotes the reaction [Nicardipine results in increased expression of CYP1B1 mRNA] (PMID 20067464)
- Nicardipine promotes the reaction [Methylcholanthrene results in increased expression of CYP1B1 mRNA] (PMID 20067464)
- CYP2C8 protein affects the metabolism of Nicardipine (PMID 15863898)
- CYP2D6 protein affects the metabolism of Nicardipine (PMID 15863898)
- Nicardipine inhibits the reaction [CYP2D6 protein results in decreased methylation of Dextromethorphan] (PMID 15863898)
- Nicardipine inhibits the reaction [CYP2D6 protein results in increased hydroxylation of mequitazine] (PMID 15863898)
- CYP3A4 protein affects the metabolism of Nicardipine (PMID 15863898)
- Nicardipine inhibits the reaction [CYP3A4 protein results in increased hydroxylation of Triazolam] (PMID 15863898)
- [Nicardipine results in increased activity of NR1I2 protein] which results in increased expression of CYP3A4 mRNA (PMID 17041008)
- Nicardipine inhibits the reaction [Chenodeoxycholic Acid promotes the reaction [NCOA2 protein modified form binds to NR1H4 protein]] (PMID 27773686)
- Nicardipine inhibits the reaction [Chenodeoxycholic Acid results in increased activity of NR1H4 protein] (PMID 25257666)
- Nicardipine inhibits the reaction [pregna-4,17-diene-3,16-dione results in decreased activity of NR1H4 protein] (PMID 25257666)
- Nicardipine inhibits the reaction [SLC22A2 protein results in increased uptake of 4-(4-dimethylaminostyryl)-1-methylpyridinium] (PMID 21599003)

Effects on cell and tissue processes:
- Nicardipine inhibits the reaction [Maprotiline results in increased calcium-mediated signaling], in Prostate, Cell Line, Tumor (PMID 15236632)
- Nicardipine affects cardiac muscle contraction, in Heart Ventricles (PMID 3957469)
- Nicardipine results in decreased cell death, in Gingiva, Fibroblasts, Cells, Cultured (PMID 11245857)
- Nicardipine results in decreased cell population proliferation, in Epidermis, Cell Line, Tumor (PMID 17217918)
- Domperidone inhibits the reaction [Nicardipine results in increased glomerular filtration], in Kidney (PMID 3327930)
- Nicardipine results in increased glomerular filtration, in Kidney Glomerulus (PMID 3300238)
- Nicardipine results in increased glomerular filtration, in Kidney (PMID 3327930)
- Nicardipine affects the reaction [Calcium results in increased histamine secretion mediated by immunoglobulin], in Palatine Tonsil, Mast Cells (PMID 2408645)
- Nicardipine inhibits the reaction [Calcimycin results in increased histamine secretion mediated by immunoglobulin], in Lung, Mast Cells (PMID 2408645)
- Nicardipine inhibits the reaction [Calcimycin results in increased histamine secretion mediated by immunoglobulin], in Palatine Tonsil, Mast Cells (PMID 2408645)
- Nicardipine results in decreased histamine secretion mediated by immunoglobulin, in Basophils (PMID 2413722)
- Nicardipine results in increased negative regulation of cell population proliferation, in Hep G2 Cells (PMID 32522578)
- Nicardipine results in increased positive regulation of cell death, in HEK293 Cells (PMID 25257666)
- [Nicardipine co-treated with Enalapril] results in decreased regulation of blood pressure, in Blood Vessels (PMID 2450244)
- [Nicardipine co-treated with Metoprolol] results in decreased regulation of blood pressure, in Cardiovascular System (PMID 4076202)
- Nicardipine results in decreased regulation of blood pressure, in Cardiovascular System (PMID 1951474, 4076202)
- Nicardipine results in decreased regulation of blood pressure, in Aorta (PMID 1369704)
- Nicardipine results in decreased regulation of blood pressure, in Arteries (PMID 2048906, 2975926, 8430630)
- Nicardipine results in decreased regulation of blood pressure, in Blood Vessels (PMID 11748517, 1867428, 19770736)
- Nicardipine results in decreased regulation of blood pressure, in Pulmonary Artery (PMID 7642851)
- Nicardipine results in increased regulation of blood pressure, in Pulmonary Artery (PMID 1369704)
- Nicardipine affects regulation of cardiac muscle contraction, in Heart Ventricles (PMID 18375319)
- [Nicardipine co-treated with Metoprolol] results in decreased regulation of heart rate, in Heart (PMID 4076202)
- Nicardipine results in increased regulation of heart rate, in Heart (PMID 1369704, 1867428, 2257858)
- Nicardipine results in increased renal sodium excretion, in Urine (PMID 3300238, 3327930)
- Nicardipine inhibits the reaction [Adrenergic beta-Antagonists results in increased vasoconstriction], in Blood Vessels (PMID 3300238)
- Nicardipine inhibits the reaction [Norepinephrine results in increased vasoconstriction], in Forearm, Blood Vessels (PMID 2053555)
- Nicardipine results in decreased vasoconstriction, in Abdomen, Blood Vessels (PMID 2053555)
- Nicardipine results in increased vasodilation, in Blood Vessels (PMID 1369704, 1867428, 3094355)
- Nicardipine results in increased vasodilation, in Heart, Blood Vessels (PMID 3812268, 3957469, 3976506)
- Nicardipine results in increased vasodilation, in Coronary Vessels (PMID 7642851)
- Nitroglycerin promotes the reaction [Nicardipine results in increased vasodilation], in Coronary Vessels (PMID 7642851)
- Nicardipine results in decreased xenobiotic transmembrane transport, in Madin Darby Canine Kidney Cells (PMID 23976943)
- [Nicardipine results in decreased xenobiotic transmembrane transport] which results in decreased transport of Digoxin, in Madin Darby Canine Kidney Cells (PMID 23976943)
